# Penpulimab (USAN)
KEGG drug D12198
Also called: Penpulimab-kcqx; Penpulimab-kcqx (TN)

[Properties]
* Formula: C6434H9922N1718O2012S46
* Exact mass: 144917.4046
* Mol weight: 145007.00
* Type: Peptide Monoclonal antibody
* Sequence: (Heavy chain) EVQLVESGGG LVQPGGSLRL SCAASGFAFS SYDMSWVRQA PGKGLDWVAT ISGGGRYTYY PDSVKGRFTI SRDNSKNNLY LQMNSLRAED TALYYCANRY GEAWFAYWGQ GTLVTVSSAS TKGPSVFPLA PSSKSTSGGT AALGCLVKDY FPEPVTVSWN SGALTSGVHT FPAVLQSSGL YSLSSVVTVP SSSLGTQTYI CNVNHKPSNT KVDKKVEPKS CDKTHTCPPC PAPEAAGAPS VFLFPPKPKD TLMISRTPEV TCVVVDVSHE DPEVKFNWYV DGVEVHNAKT KPREEQYNST YRVVSVLTVL HQDWLNGKEY KCKVSNKALP APIEKTISKA KGQPREPQVY TLPPSRDELT KNQVSLTCLV KGFYPSDIAV EWESNGQPEN NYKTTPPVLD SDGSFFLYSK LTVDKSRWQQ GNVFSCSVMH EALHNHYTQK SLSLSPGK (Light chain) DIQMTQSPSS MSASVGDRVT FTCRASQDIN TYLSWFQQKP GKSPKTLIYR ANRLVSGVPS RFSGSGSGQD YTLTISSLQP EDMATYYCLQ YDEFPLTFGA GTKLELKRTV AAPSVFIFPP SDEQLKSGTA SVVCLLNNFY PREAKVQWKV DNALQSGNSQ ESVTEQDSKD STYSLSSTLT LSKADYEKHK VYACEVTHQG LSSPVTKSFN RGEC (Disulfide bridge: H22-H96, H145-H201, H221-L214, H227-H'227, H230-H'230, H262-H322, H368-H426, H'22-H'96, H'145-H'201, H'221-L'214, H'262-H'322, H'368-H'426, L23-L88, L134-L194, L'23-L'88, L'134-L'194)

[Efficacy]
* Antineoplastic, Immune checkpoint inhibitor, Anti-PD-1 antibody

[Diseases]
* Non-keratinizing nasopharyngeal carcinoma

[Targets]
* PDCD1 (PD1, CD279)

[Pathways of the targets]
* Cell adhesion molecule (CAM) interaction (hsa04514)
* T cell receptor signaling pathway (hsa04660)
* PD-L1 expression and PD-1 checkpoint pathway in cancer (hsa05235)

[Class]
* Antineoplastic
* DG02938  Immune checkpoint inhibitor

[Classification]
* Drug groups > Antineoplastic > DG02938  Immune checkpoint inhibitor
* Target-based classification of drugs > Cell surface molecules and ligands > Other cell surface molecules > Immune checkpoints > PDCD1 (PD1, CD279)
* New drug approvals in the USA [br08319.html] > New molecular entities and new therapeutic biological products
* New drug approvals in the USA, Europe and Japan [br08328.html] > Approval dates by FDA, EMA and PMDA

[Comment]
* Product: D12198<US>

[Cross-references]
* CAS: 2350298-92-7
* PubChem: 497620611
